MYL3: innate immunity interactions
Curated in InnateDB. Organism: Homo sapiens.

IL7R interacts with MYL3 (physical association). anti bait coimmunoprecipitation, CD4-positive helper T cell, PMID 20167604